Category: Alkaline phosphatase
Organism: Homo sapiens
Source: UniProt family, family

Members (4):
- ALPG, ALPI, ALPL, ALPP